Left side:
- dodecanoyl-CoA [lauroyl-CoA(4−)]: CHEBI:57375; formula C33H54N7O17P3S, charge -4; SMILES CCCCCCCCCCCC(=O)SCCNC(=O)CCNC(=O)[C@H](O)C(C)(C)COP(=O)([O-])OP(=O)([O-])OC[C@H]1O[C@@H](n2cnc3c(N)ncnc32)[C@H](O)[C@@H]1OP(=O)([O-])[O-]
- L-serine [L-serine zwitterion]: CHEBI:33384; formula C3H7NO3, charge 0; SMILES [NH3+][C@@H](CO)C(=O)[O-]
- H(+) [hydron]: CHEBI:15378; formula H, charge 1; SMILES [H+]
Right side:
- 3-oxotetradecasphinganine [3-dehydrotetradecasphinganine(1+)]: CHEBI:71008; formula C14H30NO2, charge 1; SMILES CCCCCCCCCCCC(=O)[C@@H]([NH3+])CO
- CO2 [carbon dioxide]: CHEBI:16526; formula CO2, charge 0; SMILES O=C=O
- CoA [coenzyme A(4−)]: CHEBI:57287; formula C21H32N7O16P3S, charge -4; SMILES CC(C)(COP(=O)([O-])OP(=O)([O-])OC[C@H]1O[C@@H](n2cnc3c(N)ncnc32)[C@H](O)[C@@H]1OP(=O)([O-])[O-])[C@@H](O)C(=O)NCCC(=O)NCCS
Reaction SMILES (left to right): CCCCCCCCCCCC(=O)SCCNC(=O)CCNC(=O)[C@H](O)C(C)(C)COP(=O)([O-])OP(=O)([O-])OC[C@H]1O[C@@H](N2C=NC3=C2N=CN=C3N)[C@H](O)[C@@H]1OP(=O)([O-])[O-].[NH3+][C@@H](CO)C(=O)[O-].[H+]>>CCCCCCCCCCCC(=O)[C@@H]([NH3+])CO.O=C=O.CC(C)(COP(=O)([O-])OP(=O)([O-])OC[C@H]1O[C@@H](N2C=NC3=C2N=CN=C3N)[C@H](O)[C@@H]1OP(=O)([O-])[O-])[C@@H](O)C(=O)NCCC(=O)NCCS
Status: approved, chemically balanced.

Enzymes curated in Swiss-Prot (9 proteins, 7 organisms):
- Homo sapiens (Human): SPTLC1, Serine palmitoyltransferase 1 (O15269; physiological direction left-to-right; experimental; PMID:19416851); SPTLC3, Serine palmitoyltransferase 3 (Q9NUV7; physiological direction left-to-right; experimental; PMID:19416851, PMID:19648650)
- Bos taurus (Bovine): SPTLC1, Serine palmitoyltransferase 1 (Q3MHG1; physiological direction left-to-right; by similarity)
- Cricetulus griseus (Chinese hamster) (Cricetulus barabensis griseus): SPTLC1, Serine palmitoyltransferase 1 (O54695; physiological direction left-to-right; by similarity)
- Macaca fascicularis (Crab-eating macaque) (Cynomolgus monkey): SPTLC1, Serine palmitoyltransferase 1 (Q60HD1; physiological direction left-to-right; by similarity)
- Mus musculus (Mouse): Sptlc1, Serine palmitoyltransferase 1 (O35704; physiological direction left-to-right; by similarity); Sptlc3, Serine palmitoyltransferase 3 (Q8BG54; physiological direction left-to-right; by similarity)
- Pongo abelii (Sumatran orangutan) (Pongo pygmaeus abelii): SPTLC1, Serine palmitoyltransferase 1 (Q5R9T5; physiological direction left-to-right; by similarity)
- Rattus norvegicus (Rat): Sptlc1, Serine palmitoyltransferase 1 (D4A2H2; physiological direction left-to-right; by similarity)

Literature: PMID:19648650, PMID:19416851

These participants make up RHEA:35679: dodecanoyl-CoA + L-serine + H(+) = 3-oxotetradecasphinganine + CO2 + CoA
